macrosphelide J
Mus musculus, Comparative Toxicogenomics Database, MeSH C121335

Interactions in context:
- macrosphelide J analog inhibits the reaction [Lipopolysaccharides results in increased secretion of IL6 protein] (PMID 37777167)
- macrosphelide J analog inhibits the reaction [Lipopolysaccharides results in increased secretion of TNF protein] (PMID 37777167)
- macrosphelide J inhibits the reaction [Lipopolysaccharides results in increased secretion of TNF protein] (PMID 37777167)

Effects on cell and tissue processes:
- macrosphelide J analog inhibits the reaction [[Lipopolysaccharides results in increased nitrite transport] which results in increased secretion of Nitrites], in Microglia, Cell Line, Transformed (PMID 37777167)
